Caption: Biosynthetic pathway of indole alkaloids in I. indigotica. Indoxyl can be biosynthesized from indole or from the degradation of indican; the oxidation or glycosylation reaction make it stable. Indigo, indirubin, and isatin are produced outside of the cells. The figure is adapted from Maier et al. () and Xia and Zenk ()
Paper: Isatis indigotica: from (ethno) botany, biochemistry to synthetic biology. Jingxian Feng, et al. 2021;1(1):17. PMC8668392, F3
Pathway figure: Isatis indigotica: from (ethno) botany, biochemistry to synthetic biology
